Pathway figure: Metabolic reprogramming of the tumor microenvironment by p62 and its partners
Paper: Metabolic reprogramming of the tumor microenvironment by p62 and its partners. Miguel Reina-Campos, et al. Biochim Biophys Acta Rev Cancer. 2018 Aug;1870(1):88-95. PMC6193563, Figure 3
Possible Homo sapiens genes, matched automatically to the figure's text: VDR, NBR1, KEAP1, TRAF6

Caption: Partners of p62 interact through specific p62 domains: PB1 domain binds other PB1-containing proteins to control autophagy, inflammation and serine biosynthesis; ZZ domain binds RIP and stimulates NFκB pathway; NR box binds VDR to limit inflammatory responses; TB domain binds TRAF6 to promote NFκB activation; LIR domain binds LC3 protein to promote autophagy degradation; KIR domain binds NRF2 inhibitor KEAP1, which activates several downstream transcriptional programs (eg, cellular detoxification, survival, pentose phosphate pathway, serine biosynthesis and lipid metabolism); UBA domain binds polyubiquitinated proteins that, together with the LC3 domain, serve as a bridge to exert its function as an autophagy adaptor. Raptor also binds p62 and is involved in regulating mTORC1 activation.
